An enzyme

[Reaction]
* [phycoerythrocyanin alpha-subunit]-Cys84-phycoviolobilin = apo-[phycoerythrocyanin alpha-subunit] + (2R,3E)-phycocyanobilin

[Substrates]
* [phycoerythrocyanin alpha-subunit]-Cys84-phycoviolobilin

[Products]
* apo-[phycoerythrocyanin alpha-subunit]; (2R,3E)-phycocyanobilin

Name of this enzyme: phycoerythrocyanin alpha-cysteine-84 phycoviolobilin lyase/isomerase
EC 4.4.1.31
Class: Lyases > Carbon-sulfur lyases > Carbon-sulfur lyases (only sub-subclass identified to date)
Systematic name: [phycoerythrocyanin alpha-subunit]-Cys84-phycoviolobilin:(2R,3E)-phycocyanobilin lyase/isomerase
Also called: pecE (gene name); pecF (gene name); phycoviolobilin phycoerythrocyanin-alpha84-cystein-lyase; PecE/PecF; PEC-Cys-R84 PCB lyase/isomerase

[Comment]
* The enzyme, characterized from the cyanobacteria Nostoc sp. PCC 7120 and Mastigocladus laminosus, catalyses the covalent attachment of the phycobilin chromophore phycocyanobilin to cysteine 84 of the beta subunit of the phycobiliprotein phycoerythrocyanin and its isomerization to phycoviolobilin.

[Orthologs]
* phycoerythrocyanin alpha-cysteine-84 phycoviolobilin lyase/isomerase subunit PecE (pecE, K02631)
* phycoerythrocyanin alpha-cysteine-84 phycoviolobilin lyase/isomerase subunit PecF (pecF, K02632)

[History]
* EC 4.4.1.31 created 2015

[References]
* Jung LJ et al. Candidate genes for the phycoerythrocyanin alpha subunit lyase. Biochemical analysis of pecE and pecF interposon mutants. J Biol Chem 270:12877-84 (1995) PMID:7759546
* Zhao KH et al. Novel activity of a phycobiliprotein lyase: both the attachment of phycocyanobilin and the isomerization to phycoviolobilin are catalyzed by the proteins PecE and PecF encoded by the phycoerythrocyanin operon. FEBS Lett 469:9-13 (2000) PMID:10708746
* Storf M et al. Chromophore attachment to biliproteins: specificity of PecE/PecF, a lyase-isomerase for the photoactive 3(1)-cys-alpha 84-phycoviolobilin chromophore of phycoerythrocyanin. Biochemistry 40:12444-56 (2001) PMID:11591166
* Zhao KH et al. Characterization of phycoviolobilin phycoerythrocyanin-alpha 84-cystein-lyase-(isomerizing) from Mastigocladus laminosus. Eur J Biochem 269:4542-50 (2002) PMID:12230566
